Relations of Homo sapiens USPL1 in Comparative Toxicogenomics Database, through Pathway Commons
This database curates links between chemicals and genes. Its gene-to-gene pairs are inferred by rule, often only because both genes are linked to the same chemical, so the cited papers may not show a direct effect.

USPL1 has its expression controlled by INS [PMID 28628672]; RGS2 [PMID 34170685]; TGFB1 [PMID 30165855].
USPL1 is affected by 17beta-estradiol [PMID 30165855]; 3-isobutyl-1-methyl-7H-xanthine [PMID 28628672]; Copper [PMID 24690739]; Lactic Acid [PMID 30851411]; Mercury [PMID 16823088]; N-acetyl-L-cysteine [PMID 18723479]; Resveratrol [PMID 23557933]; Selenium [PMID 19244175]; Silver [PMID 26014281]; Vitamin E [PMID 19244175]; Zinc deficiency [PMID 18593933]; acrylamide [PMID 32763439]; aflatoxin B1 [PMID 19770486, 27153756]; aristolochic acid A [PMID 33212167]; bisphenol A [PMID 28628672]; copper(II) sulfate [PMID 19549813]; cyclosporin A [PMID 20106945, 25562108]; dexamethasone [PMID 28628672]; dicrotophos [PMID 28302478]; disulfiram [PMID 24690739]; doxorubicin [PMID 29803840]; elesclomol [PMID 18723479]; formaldehyde [PMID 20655997, 23649840]; indometacin [PMID 28628672]; methyl methanesulfonate [PMID 23649840].
USPL1 is affected by methylisothiazolinone [PMID 31629900]; paracetamol [PMID 21420995]; sunitinib [PMID 31533062]; valproic acid [PMID 23179753, 25979313, 27188386].